Pathway figure: Monitoring of the metabolic fate of [6,6-2H2]glucose by 2H MRS
Paper: Noninvasive assessment of metabolic turnover during inflammation by in vivo deuterium magnetic resonance spectroscopy. Vera Flocke, et al. Front Immunol. 2023;14(NA):1258027. PMC10568178, F3
Text mining of the figure suggests these Homo sapiens genes: ADHFE1, PDP1, DLAT, DLD, PDHA1, PDHA2, PDHB, PDHX, CLCN7, HOPX, LCT, IRF6

Caption: Monitoring of the metabolic fate of [6,6-2H2]glucose by 2H MRS. (A) Scheme of the metabolic pathway for [6,6-2H2]glucose through glycolysis and the TCA cycle. The red rectangles indicate the metabolites that are within the detection range of 2H MRS. (B) Stack plot of 2H MR spectra over the entire observation period for mice with PBS-doped (left) and LPS-doped (right) Matrigels, respectively. See the text for detailed explanations.
